RHEA:19525: (+)-delta-cadinene synthase

Enzyme classification: EC 4.2.3.13, (+)-delta-cadinene synthase
Equation: (2E,6E)-farnesyl diphosphate = (1S,8aR)-delta-cadinene + diphosphate
Left side:
- (2E,6E)-farnesyl diphosphate [2-trans,6-trans-farnesyl diphosphate(3−)]: CHEBI:175763; formula C15H25O7P2, charge -3; SMILES CC(C)=CCC/C(C)=C/CC/C(C)=C/COP(=O)([O-])OP(=O)([O-])[O-]
Right side:
- (1S,8aR)-delta-cadinene [(+)-δ-cadinene]: CHEBI:15385; formula C15H24, charge 0; SMILES CC1=C[C@@H]2C(=C(C)CC[C@H]2C(C)C)CC1
- diphosphate [diphosphate(3−)]: CHEBI:33019; formula HO7P2, charge -3; SMILES O=P([O-])([O-])OP(=O)([O-])O
Reaction SMILES (left to right): CC(C)=CCC/C(C)=C/CC/C(C)=C/COP(=O)([O-])OP(=O)([O-])[O-]>>[H][C@@]12C=C(C)CC/C1=C(\C)CC[C@H]2C(C)C.O=P([O-])([O-])OP(=O)([O-])O
Status: approved, chemically balanced.
Gene Ontology function: GO:0047461 (+)-delta-cadinene synthase activity
Cross-references: MetaCyc 4.6.1.11-RXN; KEGG R05092
Specific form of: (2E,6E)-farnesyl diphosphate = delta-cadinene + diphosphate (RHEA:56556)

Enzymes curated in Swiss-Prot (8 proteins, 5 organisms):
- Cucumis melo (Muskmelon): (+)-gamma-cadinene synthase (B2KSJ5; experimental; PMID:18264780)
- Gossypium arboreum (Tree cotton) (Gossypium nanking): CAD1-C2, (+)-delta-cadinene synthase isozyme C2 (O49853); (+)-delta-cadinene synthase isozyme XC14 (Q39760; physiological direction left-to-right; experimental; PMID:8554317); (+)-delta-cadinene synthase isozyme XC1 (Q39761; experimental; PMID:19489610); CAD1-A, (+)-delta-cadinene synthase isozyme A (Q43714)
- Ricinus communis (Castor bean): TPS1, Alpha-copaene synthase (B9S9Z3; experimental; PMID:22459969)
- Thapsia garganica (Deadly carrot) (Elaeoselinum garganicum): STS1, Sesquiterpene synthase 1 (K4L9M2; experimental; PMID:22938155)
- Gossypium hirsutum (Upland cotton) (Gossypium mexicanum): CDN1, (+)-delta-cadinene synthase (P93665)

Literature: PMID:19489610, PMID:8728715, PMID:9442047, PMID:18264780, PMID:8554317
